Possible Homo sapiens genes, matched automatically to the figure's text: KLF2, NUDT21, SLC38A3, GLS, DHODH
Possible Mus musculus genes, matched automatically to the figure's text: Klf2, Nudt21, Slc38a3, Gls, gs, Gs, Dhodh

Caption: Strategies based on glutamine metabolism. The glutamine pathway is involved in a variety of functional metabolic activities in lung cancer cells, including energy supply, biosynthesis and redox homeostasis, and researchers have developed potential therapeutic strategy by targeting the glutamine pathway based on differential metabolic characteristics of tumor cells. SLC1A5, solute carrier family A1 member 5; GLN, glutamine; GFAT, Gln-fructose-6-phosphate aminotransferase; GLS, glutaminase; GS, Gln synthetase; GLUH, glutamate dehydrogenase; PRAT, phosphoribosyl pyrophosphate amidotransferase; DHODH, dihydroorotate dehydrogenase; xCT, solute carrier family member 7A11.
Paper: Therapeutic Potential of Glutamine Pathway in Lung Cancer. Enyu Tang, et al. Front Oncol. 2021;11:835141. PMC8873175, F1
Pathway figure: Therapeutic Potential of Glutamine Pathway in Lung Cancer
